Type: chemical
Organism: Homo sapiens

Targets:
- [this chemical] up-regulates the activity of HTR1A by chemical activation. PMID 9760039, PMID 9550290

Regulator: 4-fluoro-N-{2-[4-(7-methoxynaphthalen-1-yl)piperazin-1-yl]ethyl}benzamide
Identifier: CHEBI:64101